Organism: Escherichia coli K-12 MG1655
General function: transposition, DNA-mediated
Specific function: Required for the transposition of the insertion element.

Gene Ontology
Function: DNA binding; DNA integration; transposase activity; transposition; transposition, DNA-mediated

Protein: Transposase InsI for insertion sequence element IS30C (insI3, b1404, UniProt P0CF89)